Fulvestrant (part 1 of 2)
Rattus norvegicus, Comparative Toxicogenomics Database, MeSH D000077267

Fulvestrant results in decreased expression of mRNA:
- Birc5, Ccnb1, Ccnb2, Ccnd1, Myc (PMID 21980073)
- Ihh (PMID 20232216)
- Prl (PMID 20419096)

Fulvestrant results in increased expression of mRNA:
- Cyp2c11, Cyp3a2 (PMID 16837770)
- C3 (PMID 11086226)
- Cebpd (PMID 21980073)
- Gja1 (PMID 36931579)
- Gli1 (PMID 20232216)
- Tg (PMID 23238275)

Fulvestrant results in increased expression of protein:
- Bcl2 (PMID 16951259)
- C3 (PMID 11086226)
- Slc1a2 (PMID 24782323)

Fulvestrant results in decreased expression of protein:
- Esr1 (PMID 18634860)
- Nos3 (PMID 19962728)
- Prl (PMID 20419096)

Fulvestrant results in increased phosphorylation of protein:
- Akt1, Mapk1 (PMID 16951259)

Fulvestrant affects the expression of mRNA:
- Cdh2 (PMID 36931579)
- Odc1 (PMID 15925091)

Fulvestrant binds to protein:
- Esr1, Esr2 (PMID 19913605)

Fulvestrant results in decreased activity of protein:
- Esr1 (PMID 35803362)
- Kcnd3 (PMID 25231973)

Fulvestrant results in increased degradation of protein:
- Esr1 (PMID 20419096)

Interactions in context:
- Fulvestrant inhibits the reaction [estradiol 3-benzoate results in increased expression of ABCB1A mRNA] (PMID 23707492)
- Fulvestrant inhibits the reaction [tetrabromobisphenol A results in decreased expression of and results in decreased activity of ABCB1A protein] (PMID 30830211)
- Fulvestrant inhibits the reaction [Zearalenone results in increased expression of ABCB1A mRNA] (PMID 23707492)
- Fulvestrant inhibits the reaction [estradiol 3-benzoate results in decreased expression of ABCB1B mRNA] (PMID 23707492)
- EGF protein inhibits the reaction [Fulvestrant inhibits the reaction [estradiol-17 beta-glucuronide results in decreased activity of ABCC2 protein]] (PMID 25813982)
- Fulvestrant inhibits the reaction [estradiol-17 beta-glucuronide results in decreased activity of ABCC2 protein] (PMID 25813982)
- Fulvestrant inhibits the reaction [estradiol 3-benzoate results in increased expression of ABCC4 mRNA] (PMID 23707492)
- Fulvestrant inhibits the reaction [Zearalenone results in increased expression of ABCC4 mRNA] (PMID 23707492)
- Fulvestrant inhibits the reaction [Zearalenone results in increased expression of ABCC5 mRNA] (PMID 23707492)
- Fulvestrant inhibits the reaction [Ethinyl Estradiol results in decreased expression of ABCG2 protein] (PMID 24945792)
- Fulvestrant inhibits the reaction [bisphenol A results in increased expression of AGT mRNA] (PMID 30677511)
- Fulvestrant inhibits the reaction [bisphenol A results in increased expression of AGT protein] (PMID 30677511)
- [Estradiol co-treated with Fulvestrant] results in increased phosphorylation of AKT1 protein (PMID 16951259)
- Fulvestrant inhibits the reaction [Promegestone results in increased phosphorylation of AKT1 protein] (PMID 16020483)
- Fulvestrant inhibits the reaction [tanshinone inhibits the reaction [IGF2 protein mutant form results in decreased phosphorylation of AKT1 protein]] (PMID 34655285)
- Fulvestrant inhibits the reaction [Trenbolone Acetate analog results in increased expression of APP protein modified form] (PMID 25461682)
- Fulvestrant inhibits the reaction [Testosterone results in increased expression of AR mRNA] (PMID 15925091)
- Fulvestrant inhibits the reaction [dan-shen root extract inhibits the reaction [IGF2 protein mutant form results in decreased expression of BAD protein modified form]] (PMID 23419388)
- [Fulvestrant co-treated with Estradiol] results in increased expression of BCL2 protein (PMID 16951259)
- Fulvestrant inhibits the reaction [dan-shen root extract inhibits the reaction [IGF2 protein mutant form results in increased expression of BCL2L1 protein]] (PMID 23419388)
- Fulvestrant inhibits the reaction [naringin results in increased secretion of BGLAP protein] (PMID 23596885)
- Fulvestrant inhibits the reaction [naringin results in increased secretion of BMP2 protein] (PMID 23596885)
- Fulvestrant inhibits the reaction [Cadmium Chloride results in increased expression of C3 mRNA] (PMID 12858169)
- Fulvestrant inhibits the reaction [Ethinyl Estradiol results in increased expression of C3 mRNA] (PMID 16639590)
- Fulvestrant inhibits the reaction [Triclosan results in increased expression of C3 mRNA] (PMID 22062131)
- Fulvestrant affects the reaction [Trenbolone Acetate analog results in increased activity of CASP3 protein] (PMID 25461682)
- Fulvestrant inhibits the reaction [bisphenol A results in increased activity of CASP3 protein] (PMID 23788033)
- Fulvestrant inhibits the reaction [dan-shen root extract inhibits the reaction [IGF2 protein mutant form results in increased cleavage of and results in increased activity of CASP3 protein]] (PMID 23419388)
- Fulvestrant inhibits the reaction [Estradiol results in increased activity of CASP3 protein] (PMID 23788033)
- Fulvestrant inhibits the reaction [tanshinone inhibits the reaction [IGF2 protein mutant form results in increased cleavage of CASP3 protein]] (PMID 34655285)
- Fulvestrant inhibits the reaction [bisphenol A results in increased expression of CAT protein] (PMID 36328215)
- Fulvestrant inhibits the reaction [Raloxifene Hydrochloride results in increased expression of CAV1 mRNA] (PMID 17091190)
- Fulvestrant inhibits the reaction [Raloxifene Hydrochloride results in increased expression of CAV1 protein] (PMID 17091190)
- Fulvestrant inhibits the reaction [Cadmium Chloride results in increased expression of CCND1 mRNA] (PMID 24236210)
- Fulvestrant inhibits the reaction [Cadmium results in increased expression of CCND1 mRNA] (PMID 24236210)
- Fulvestrant inhibits the reaction [Cadmium Chloride results in increased expression of CCND3 mRNA] (PMID 24236210)
- Fulvestrant inhibits the reaction [Cadmium results in increased expression of CCND3 mRNA] (PMID 24236210)
- Fulvestrant affects the reaction [Fulvestrant affects the expression of CDH2 mRNA] (PMID 36931579)
- Fulvestrant inhibits the reaction [bisphenol A results in increased phosphorylation of CHEK2 protein] (PMID 23788033)
- Fulvestrant inhibits the reaction [Estradiol results in increased phosphorylation of CHEK2 protein] (PMID 23788033)
- Fulvestrant inhibits the reaction [Ethinyl Estradiol results in decreased expression of CLU mRNA] (PMID 16639590)
- Fulvestrant inhibits the reaction [bisphenol A results in increased expression of COL1A1 mRNA] (PMID 27025157)
- Fulvestrant inhibits the reaction [bisphenol A results in increased expression of COL3A1 mRNA] (PMID 27025157)
- Fulvestrant inhibits the reaction [FSHB protein promotes the reaction [ESR1 protein binds to CREBBP protein]] (PMID 18511507)
- Fulvestrant inhibits the reaction [Resveratrol results in decreased expression of CXCL1 protein] (PMID 18277952, 21192278)
- Fulvestrant inhibits the reaction [Resveratrol results in decreased expression of CXCL2 protein] (PMID 18277952, 21192278)
- Fulvestrant inhibits the reaction [Estradiol results in increased expression of CYCS protein] (PMID 15994367)
- Fulvestrant inhibits the reaction [Estradiol affects the expression of CYP11A1 mRNA] (PMID 36931579)
- Fulvestrant inhibits the reaction [Estradiol results in decreased expression of CYP11A1 mRNA] (PMID 23209616)
- Fulvestrant inhibits the reaction [FSHB protein promotes the reaction [ESR1 protein binds to CYP11A1 gene]] (PMID 18511507)
- Fulvestrant inhibits the reaction [FSHB protein results in increased expression of CYP11A1 protein] (PMID 18511507)
- Fulvestrant inhibits the reaction [Estradiol affects the expression of CYP17A1 mRNA] (PMID 36931579)
- Fulvestrant inhibits the reaction [Estradiol results in increased expression of CYP19A1 mRNA] (PMID 36931579)
- Fulvestrant inhibits the reaction [Ethinyl Estradiol results in decreased expression of DHH mRNA] (PMID 17109907)
- Fulvestrant inhibits the reaction [Estrone results in increased expression of DMBT1 mRNA] (PMID 15564322)
- Fulvestrant inhibits the reaction [Estradiol results in decreased expression of EREG mRNA] (PMID 23209616)
- 1,3-bis(4-hydroxyphenyl)-4-methyl-5-(4-(2-piperidinylethoxy)phenol)-1H-pyrazole inhibits the reaction [Fulvestrant binds to and results in decreased activity of ESR1 protein] (PMID 20419096)
- benzyloxycarbonylleucyl-leucyl-leucine aldehyde inhibits the reaction [Fulvestrant results in increased degradation of ESR1 protein] (PMID 20419096)
- Fulvestrant binds to and results in decreased activity of ESR1 protein (PMID 19570671, 20419096, 24782323)
- [Fulvestrant co-treated with 8-prenylnaringenin] results in increased expression of ESR1 mRNA (PMID 34848279)
- [Fulvestrant co-treated with biochanin A] results in decreased expression of ESR1 protein (PMID 34848279)
- [Fulvestrant co-treated with biochanin A] results in increased expression of ESR1 mRNA (PMID 34848279)
- [Fulvestrant co-treated with Coumestrol] results in increased expression of ESR1 mRNA (PMID 34848279)
- Fulvestrant inhibits the reaction [8-prenylnaringenin results in decreased expression of ESR1 protein] (PMID 34848279)
- Fulvestrant inhibits the reaction [bisphenol A affects the expression of ESR1 mRNA] (PMID 25074486)
- Fulvestrant inhibits the reaction [bisphenol A affects the expression of ESR1 protein] (PMID 25074486)
- Fulvestrant inhibits the reaction [bisphenol A results in decreased phosphorylation of and affects the localization of ESR1 protein] (PMID 25074486)
- Fulvestrant inhibits the reaction [butylparaben results in decreased expression of ESR1 mRNA] (PMID 19654335)
- Fulvestrant inhibits the reaction [butylparaben results in decreased expression of ESR1 protein] (PMID 19654335)
- Fulvestrant inhibits the reaction [Coumestrol results in decreased expression of ESR1 protein] (PMID 34848279)
- Fulvestrant inhibits the reaction [Estradiol results in increased expression of ESR1 mRNA] (PMID 22558281)
- Fulvestrant inhibits the reaction [[Ethinyl Estradiol co-treated with Triclosan] results in decreased expression of ESR1 mRNA] (PMID 23261820)
- Fulvestrant inhibits the reaction [Ethinyl Estradiol results in decreased expression of ESR1 mRNA] (PMID 19654335)
- Fulvestrant inhibits the reaction [Ethinyl Estradiol results in decreased expression of ESR1 protein] (PMID 19654335)
- Fulvestrant inhibits the reaction [FSHB protein promotes the reaction [ESR1 protein binds to HSD3B gene]] (PMID 18511507)
- Fulvestrant inhibits the reaction [FSHB protein promotes the reaction [ESR1 protein binds to NCOA1 protein]] (PMID 18511507)
- Fulvestrant inhibits the reaction [FSHB protein promotes the reaction [ESR1 protein binds to PPARGC1A protein]] (PMID 18511507)
- Fulvestrant inhibits the reaction [Glyphosate results in increased expression of ESR1 protein] (PMID 34906888)
- Fulvestrant inhibits the reaction [isopropyl 4-hydroxybenzoate results in decreased expression of ESR1 mRNA] (PMID 19654335)
- Fulvestrant inhibits the reaction [isopropyl 4-hydroxybenzoate results in decreased expression of ESR1 protein] (PMID 19654335)
- Fulvestrant inhibits the reaction [naringin results in increased expression of ESR1 mRNA] (PMID 23596885)
- Fulvestrant inhibits the reaction [tributyltin affects the expression of ESR1 protein] (PMID 25819109)
- Fulvestrant binds to and results in decreased activity of ESR2 protein (PMID 19570671, 24782323)
- [Fulvestrant co-treated with 8-prenylnaringenin] results in increased expression of ESR2 mRNA (PMID 34848279)
- [Fulvestrant co-treated with biochanin A] results in increased expression of ESR2 mRNA (PMID 34848279)
- [Fulvestrant co-treated with Coumestrol] results in increased expression of ESR2 mRNA (PMID 34848279)
- Fulvestrant inhibits the reaction [16 alpha-iodoestradiol binds to ESR2 protein] (PMID 9048584)
- Fulvestrant inhibits the reaction [biochanin A results in decreased expression of ESR2 protein] (PMID 34848279)
- Fulvestrant inhibits the reaction [[Ethinyl Estradiol co-treated with Triclosan] results in decreased expression of ESR2 mRNA] (PMID 23261820)
- Fulvestrant inhibits the reaction [naringin results in increased expression of ESR2 mRNA] (PMID 23596885)
- Fulvestrant inhibits the reaction [naringin results in increased expression of FGF2 mRNA] (PMID 23596885)
- Fulvestrant inhibits the reaction [[Estradiol co-treated with FSHB protein] results in increased stability of and results in increased expression of TGFBR3 mRNA] (PMID 15878966)
- Fulvestrant inhibits the reaction [FSHB protein results in increased abundance of Cyclic AMP] (PMID 25549949)
- Fulvestrant inhibits the reaction [FSHB protein results in increased expression of HSD3B protein] (PMID 18511507)
- Fulvestrant inhibits the reaction [Resveratrol results in increased expression of GCH1 protein] (PMID 17666920)
- Fulvestrant inhibits the reaction [notoginsenoside R1 results in increased expression of GCLC protein] (PMID 24437944)
- Fulvestrant inhibits the reaction [4-nonylphenol results in increased expression of GH1 mRNA] (PMID 19145065, 19463694)
- Fulvestrant inhibits the reaction [4-nonylphenol results in increased expression of GH1 protein] (PMID 19145065)
- Fulvestrant inhibits the reaction [4-nonylphenol results in increased secretion of GH1 protein] (PMID 19463694)
- Fulvestrant inhibits the reaction [4-octylphenol results in increased expression of GH1 mRNA] (PMID 19463694)
- Fulvestrant inhibits the reaction [4-octylphenol results in increased secretion of GH1 protein] (PMID 19463694)
- Fulvestrant inhibits the reaction [4-tert-octylphenol results in increased expression of GH1 mRNA] (PMID 19145065)
- Fulvestrant inhibits the reaction [4-tert-octylphenol results in increased expression of GH1 protein] (PMID 19145065)
- Fulvestrant inhibits the reaction [bisphenol A results in increased expression of GH1 mRNA] (PMID 19463694)
- Fulvestrant inhibits the reaction [bisphenol A results in increased expression of GH1 protein] (PMID 19145065)
- Fulvestrant inhibits the reaction [bisphenol A results in increased secretion of GH1 protein] (PMID 19463694)
- Fulvestrant inhibits the reaction [Estradiol results in increased expression of GH1 mRNA] (PMID 19463694)
- Fulvestrant inhibits the reaction [Estradiol results in increased secretion of GH1 protein] (PMID 19463694)
- Fulvestrant inhibits the reaction [dan-shen root extract inhibits the reaction [IGF2 protein mutant form results in increased expression of GNAQ protein]] (PMID 23419388)
- [tanshinone co-treated with Fulvestrant] inhibits the reaction [IGF2 protein mutant form results in increased expression of GNAQ protein] (PMID 34655285)
- Fulvestrant inhibits the reaction [bisphenol A results in increased phosphorylation of GRIN1 protein] (PMID 21763338)
- Fulvestrant inhibits the reaction [estradiol 3-benzoate results in increased phosphorylation of GRIN1 protein] (PMID 21763338)
- Fulvestrant inhibits the reaction [bisphenol A results in increased phosphorylation of GRIN2B protein] (PMID 20858508, 21763338)
- Fulvestrant inhibits the reaction [estradiol 3-benzoate results in increased phosphorylation of GRIN2B protein] (PMID 21763338)
- Fulvestrant inhibits the reaction [gypenoside analog results in increased phosphorylation of GSK3B protein] (PMID 24726523)
- Fulvestrant inhibits the reaction [Phytoestrogens results in increased phosphorylation of GSK3B protein] (PMID 24726523)
- Fulvestrant inhibits the reaction [Estradiol affects the expression of H1F6 mRNA] (PMID 36931579)
- Fulvestrant inhibits the reaction [bisphenol A results in increased expression of H2AX protein] (PMID 23788033)
- Fulvestrant inhibits the reaction [Estradiol results in increased expression of H2AX protein] (PMID 23788033)
- Fulvestrant inhibits the reaction [gypenoside analog results in increased expression of and results in increased activity of HMOX1 protein] (PMID 24726523)
- Fulvestrant inhibits the reaction [notoginsenoside R1 results in increased expression of HMOX1 protein] (PMID 24437944)
- Fulvestrant inhibits the reaction [Phytoestrogens results in increased expression of and results in increased activity of HMOX1 protein] (PMID 24726523)
- Fulvestrant inhibits the reaction [Resveratrol results in increased expression of HMOX1 protein] (PMID 21192278)
- Fulvestrant inhibits the reaction [Estradiol affects the expression of HSD17B3 mRNA] (PMID 36931579)
- Fulvestrant inhibits the reaction [Estradiol results in increased expression of HSF2 mRNA] (PMID 36931579)
- Fulvestrant inhibits the reaction [Resveratrol results in decreased expression of ICAM1 protein] (PMID 18277952, 21192278)
- [Fulvestrant co-treated with 8-prenylnaringenin] results in decreased expression of IGF1 mRNA (PMID 34848279)
- [Fulvestrant co-treated with biochanin A] results in decreased expression of IGF1 mRNA (PMID 34848279)
- [Fulvestrant co-treated with Coumestrol] results in decreased expression of IGF1 mRNA (PMID 34848279)
- Fulvestrant inhibits the reaction [naringin results in increased expression of IGF1 mRNA] (PMID 23596885)
- Fulvestrant inhibits the reaction [Ethinyl Estradiol results in increased expression of IGF1R mRNA] (PMID 23261820)
- Fulvestrant inhibits the reaction [[Triclosan co-treated with Ethinyl Estradiol] results in increased expression of IGF1R mRNA] (PMID 23261820)
- [Fulvestrant co-treated with tanshinone] promotes the reaction [IGF2 protein mutant form results in increased expression of PPP3CA protein] (PMID 34655285)
- Fulvestrant inhibits the reaction [dan-shen root extract inhibits the reaction [IGF2 protein mutant form results in increased expression of IGF2R protein]] (PMID 23419388)
- Fulvestrant inhibits the reaction [dan-shen root extract results in decreased susceptibility to IGF2 protein mutant form] (PMID 23419388)
- Fulvestrant inhibits the reaction [tanshinone inhibits the reaction [IGF2 protein mutant form results in decreased expression of PIK3R1 protein]] (PMID 34655285)
- Fulvestrant inhibits the reaction [Ethinyl Estradiol results in decreased expression of IHH mRNA] (PMID 17109907)
- Fulvestrant inhibits the reaction [notoginsenoside R1 inhibits the reaction [Lipopolysaccharides results in increased expression of IL1B mRNA]] (PMID 25738436)
- Fulvestrant inhibits the reaction [Raloxifene Hydrochloride inhibits the reaction [lipopolysaccharide, E. coli O26-B6 results in increased expression of IL1B mRNA]] (PMID 25305410)
- Fulvestrant inhibits the reaction [Tamoxifen inhibits the reaction [lipopolysaccharide, E. coli O26-B6 results in increased expression of IL1B mRNA]] (PMID 25305410)
- Fulvestrant inhibits the reaction [notoginsenoside R1 inhibits the reaction [Lipopolysaccharides results in increased expression of IL6 mRNA]] (PMID 25738436)
- Fulvestrant inhibits the reaction [Resveratrol results in decreased expression of IL6 protein] (PMID 18277952, 21192278)
- Fulvestrant inhibits the reaction [bisphenol A results in increased secretion of INS1 protein] (PMID 15778011)
- Fulvestrant inhibits the reaction [nonylphenol results in increased secretion of INS1 protein] (PMID 15778011)
- Fulvestrant inhibits the reaction [tributyltin promotes the reaction [Glucose results in increased secretion of INS1 protein]] (PMID 28180948)
- Fulvestrant inhibits the reaction [Resveratrol results in increased phosphorylation of INSR protein] (PMID 18426865)
- Raloxifene Hydrochloride promotes the reaction [Fulvestrant results in decreased activity of KCND3 protein] (PMID 25231973)
- Fulvestrant inhibits the reaction [Estradiol results in decreased expression of KCNMA1 mRNA] (PMID 16102753)
- Fulvestrant inhibits the reaction [Estradiol results in decreased expression of KCNMA1 mRNA alternative form] (PMID 16102753)
- Fulvestrant inhibits the reaction [Estradiol results in decreased expression of KCNMA1 protein] (PMID 16102753)
- Fulvestrant inhibits the reaction [Estradiol results in increased expression of KLF4 protein] (PMID 21484412)
- [Estradiol co-treated with Fulvestrant] results in increased phosphorylation of MAPK1 protein (PMID 16951259)
- Fulvestrant inhibits the reaction [4-ethylphenol results in increased phosphorylation of MAPK1 protein] (PMID 22230296)
- Fulvestrant inhibits the reaction [4-propylphenol results in increased phosphorylation of MAPK1 protein] (PMID 22230296)
- Fulvestrant inhibits the reaction [bisphenol A results in increased phosphorylation of MAPK1 protein] (PMID 22230296, 27025157)
- Fulvestrant inhibits the reaction [Endosulfan results in increased phosphorylation of MAPK1 protein] (PMID 15531431)
- Fulvestrant inhibits the reaction [Estradiol results in increased phosphorylation of MAPK1 protein] (PMID 22230296)
- Fulvestrant inhibits the reaction [Estriol results in increased phosphorylation of MAPK1 protein] (PMID 22230296)
- Fulvestrant inhibits the reaction [notoginsenoside R1 results in increased phosphorylation of MAPK1 protein] (PMID 24437944)
- Fulvestrant inhibits the reaction [Promegestone results in increased phosphorylation of MAPK1 protein] (PMID 16020483)
- Fulvestrant inhibits the reaction [4-ethylphenol results in increased phosphorylation of MAPK3 protein] (PMID 22230296)
- Fulvestrant inhibits the reaction [4-propylphenol results in increased phosphorylation of MAPK3 protein] (PMID 22230296)
- Fulvestrant inhibits the reaction [bisphenol A results in increased phosphorylation of MAPK3 protein] (PMID 22230296, 27025157)
- Fulvestrant inhibits the reaction [Endosulfan results in increased phosphorylation of MAPK3 protein] (PMID 15531431)
- Fulvestrant inhibits the reaction [Estradiol results in increased phosphorylation of MAPK3 protein] (PMID 22230296)
- Fulvestrant inhibits the reaction [Estriol results in increased phosphorylation of MAPK3 protein] (PMID 22230296)
- Fulvestrant inhibits the reaction [notoginsenoside R1 results in increased phosphorylation of MAPK3 protein] (PMID 24437944)
- Fulvestrant inhibits the reaction [Promegestone results in increased phosphorylation of MAPK3 protein] (PMID 16020483)
- Fulvestrant inhibits the reaction [bisphenol A results in decreased expression of MBP protein] (PMID 27364615)
- Fulvestrant inhibits the reaction [Resveratrol results in decreased activity of MPO protein] (PMID 21192278)
- Fulvestrant inhibits the reaction [Resveratrol results in decreased expression of MPO protein] (PMID 18277952)
- Fulvestrant inhibits the reaction [bisphenol A results in decreased expression of NEFH protein] (PMID 27364615)
- Fulvestrant inhibits the reaction [gypenoside analog affects the localization of NFE2L2 protein] (PMID 24726523)
- Fulvestrant inhibits the reaction [Phytoestrogens affects the localization of NFE2L2 protein] (PMID 24726523)
- Fulvestrant inhibits the reaction [Estradiol results in increased expression of NOS2 protein] (PMID 11583108)
- Fulvestrant inhibits the reaction [Resveratrol results in increased activity of NOS2 protein] (PMID 17666920)
- Fulvestrant inhibits the reaction [sannoshashinto affects the expression of NOS2] (PMID 23615023)
- Fulvestrant inhibits the reaction [Estradiol results in increased expression of NOS3 protein] (PMID 11583108)
- Fulvestrant inhibits the reaction [Glyphosate results in increased expression of NOX1 protein] (PMID 34906888)
- Fulvestrant inhibits the reaction [[Estradiol co-treated with Phenylephrine] results in increased expression of NPPA protein] (PMID 14718400)
- Fulvestrant inhibits the reaction [Estradiol results in increased expression of NPPA mRNA] (PMID 14718400)
- Fulvestrant inhibits the reaction [notoginsenoside R1 results in increased expression of NQO1 protein] (PMID 24437944)
